DTTP biosynthesis in Dichelobacter nodosus (strain VCS1703A)

Class: Pyrimidine metabolism

Member: Thymidylate synthase, gene thyA (DNO_0569), UniProt A5EVG5, EC 2.1.1.45
  dUMP + (6R)-5,10-methylene-5,6,7,8-tetrahydrofolate = 7,8-dihydrofolate + dTMP [RHEA:12104]
  Location: Cytoplasm
  Function: Catalyzes the reductive methylation of 2'-deoxyuridine-5'-monophosphate (dUMP) to 2'-deoxythymidine-5'-monophosphate (dTMP) while utilizing 5,10-methylenetetrahydrofolate (mTHF) as the methyl donor and reductant in the reaction, yielding dihydrofolate (DHF) as a by-product. This enzymatic reaction provides an intracellular de novo source of dTMP, an essential precursor for DNA biosynthesis.
  Evidence for the pathway: by sequence model
